Curated model of A. baumannii AYE (BioModels MODEL2406250007): Fatty acid metabolism        (octadecanoic acid; c18:0)
Organism: Acinetobacter baumannii AYE
1 reaction and 24 genes.

1. OCTDECACID
   ATP + 9 CoA + 8 FAD + 8 NAD+ + Octadecanoic acid -> 9 Acetyl-CoA + AMP + 8 FADH2 + 8 NADH + Diphosphate  (cytosol)
   Genes: ((ABAYE_RS13165 or ABAYE_RS18250) and ABAYE_RS06170 and (ABAYE_RS02695 or ABAYE_RS06455 or ABAYE_RS13170) and (ABAYE_RS07455 or ABAYE_RS12385 or ABAYE_RS17245) and (ABAYE_RS02955 or ABAYE_RS05085 or ABAYE_RS10550 or ABAYE_RS11580 or ABAYE_RS11650 or ABAYE_RS11685 or ABAYE_RS11945 or ABAYE_RS11950 or ABAYE_RS13155 or ABAYE_RS14225 or ABAYE_RS15890 or ABAYE_RS17245 or ABAYE_RS18685 or ABAYE_RS18690) and ABAYE_RS15425 and ABAYE_RS17250) or (ABAYE_RS15425 and (ABAYE_RS12385 or ABAYE_RS07455 or ABAYE_RS17245) and ABAYE_RS06170 and (ABAYE_RS13165 or ABAYE_RS18250) and (ABAYE_RS06455 or ABAYE_RS02695 or ABAYE_RS13170) and (ABAYE_RS18685 or ABAYE_RS15890 or ABAYE_RS13155 or ABAYE_RS11945 or ABAYE_RS11650 or ABAYE_RS10550 or ABAYE_RS02955 or ABAYE_RS05085 or ABAYE_RS11580 or ABAYE_RS11685 or ABAYE_RS11950 or ABAYE_RS14225 or ABAYE_RS17245 or ABAYE_RS18690) and ABAYE_RS17250)

Genes: ABAYE_RS13165, ABAYE_RS18250, ABAYE_RS06170, ABAYE_RS02695, ABAYE_RS06455, ABAYE_RS13170, ABAYE_RS07455, ABAYE_RS12385, ABAYE_RS17245, ABAYE_RS02955, ABAYE_RS05085, ABAYE_RS10550, ABAYE_RS11580, ABAYE_RS11650, ABAYE_RS11685, ABAYE_RS11945, ABAYE_RS11950, ABAYE_RS13155, ABAYE_RS14225, ABAYE_RS15890, ABAYE_RS18685, ABAYE_RS18690, ABAYE_RS15425, ABAYE_RS17250